MNXR154546: L Alaninylthreonine transport via diffusion extracellular to periplasm

Reaction: L alaninylthreonine [side 1] = L alaninylthreonine [side 2]
Mass and charge balanced. Transport between compartments.

The same reaction in each source database:
- BiGG ALATHRtex (L Alaninylthreonine transport via diffusion extracellular to periplasm): L alaninylthreonine [periplasm] = L alaninylthreonine [extracellular]
- BiGG EX_alathr_e (L alaninylthreonine exchange): L alaninylthreonine [model boundary] = L alaninylthreonine [extracellular]
